kcnh1a (ZFIN:ZDB-GENE-061226-1)
Organism: Danio rerio
Type: Gene Ontology causal activity model

Annotated activities:
- kcnh1a acts causally upstream of or within hindbrain formation [PMID 22927438]
- kcnh1a acts causally upstream of or within chordate embryonic development [PMID 22927438]
- kcnh1a acts causally upstream of or within somitogenesis [PMID 22927438]
- kcnh1a has voltage-gated potassium channel activity [PMID 22927438]